Interaction network of CXCR family proteins (cBioPortal)
Determination of Potential Therapeutic Targets and Prognostic Markers of Ovarian Cancer by Bioinformatics Analysis. Jing Zhang, et al. Biomed Res Int. 2021;2021:8883800. PMC8004373, F7

The interaction network of CXCR family proteins (cBioPortal). Color annotations highlight groups of regulatory nodes that may include the same pathway class or biological process.

Possible Homo sapiens genes, matched automatically to the figure's text: CXCR1, PIK3CA, ACKR3, CXCR2, GNE, GNB4, NPR2, SPR
